EC 1.2.1.3: aldehyde dehydrogenase (NAD+) (BRENDA) (part 4 of 9)

Hess, D.A.; Wirthlin, L.; Craft, T.P.; Herrbrich, P.E.; Hohm, S.A.; Lahey, R.; Eades, W.C.; Creer, M.H.; Nolta, J.A. Selection based on CD133 and high aldehyde dehydrogenase activity isolates long-term reconstituting human hematopoietic stem cells (2006), Blood, 107, 2162-2169.
Organisms: Homo sapiens
Substrates and products: dansyl-aminoacetaldehyde + ? -> dansylglycine + ? (the fluorescent substrate is used to monitor aldehyde dehydrogenase activity in fluorescence-activated cell sorting)
Source tissue: hematopoietic stem cell (cells with high aldehyde dehydrogenase activity and CD133 surface marker expression possess an enhanced repopulation function)
Names used: aldehyde dehydrogenase; ALDH

Lioznov, M.V.; Freiberger, P.; Kroeger, N.; Zander, A.R.; Fehse, B. Aldehyde dehydrogenase activity as a marker for the quality of hematopoietic stem cell transplants (2005), Bone Marrow Transplant., 35, 909-914.
Organisms: Homo sapiens
Substrates and products: dansyl-aminoacetaldehyde + ? -> dansylglycine + ? (the fluorescent substrate is used to monitor aldehyde dehydrogenase activity in fluorescence-activated cell sorting)
Source tissue: bone marrow (aldehyde dehydrogenase activity correlates with the viability of cells taken from bone marrow grafts); peripheral blood stem cell (aldehyde dehydrogenase activity correlates with the viability of cells taken from peripheral blood stem cell grafts)
Names used: aldehyde dehydrogenase; ALDH

Doorn, J.A.; Hurley, T.D.; Petersen, D.R. Inhibition of human mitochondrial aldehyde dehydrogenase by 4-hydroxynon-2-enal and 4-oxonon-2-enal (2006), Chem. Res. Toxicol., 19, 102-110.
Organisms: Homo sapiens
Substrates and products: 4-hydroxynon-2-enal + NAD+ -> 4-hydroxynon-2-enoic acid + NADH; 4-oxonon-2-enal + NAD+ + H2O -> 4-oxonon-2-enoic acid + NADH; glutathione-4-oxonon-2-enal + NAD+ + H2O -> glutathione-4-oxonon-2-enoic acid + NADH
Cofactors: NAD+
Inhibitors (-): 4-hydroxynon-2-enal (10% inhibition at 0.05 mM); 4-oxonon-2-enal (90% inhibition at 0.05 mM); 4-oxonon-2-enoic acid (90% inhibition at 0.05 mM)
KM: 0.183 mM for glutathione-4-oxonon-2-enal
kcat: 0.04 s-1 for glutathione-4-oxonon-2-enal (50 mM sodium phosphate buffer pH 7.4, 1 mM NAD+, 37°C)
Molecular weight: 56000 Da (SDS-PAGE)
Cloning: expression in Escherichia coli
Purification: p-hydroxyacetophenone Sepharose affinity column
Names used: aldehyde dehydrogenase; hALDH2

Lassen, N.; Estey, T.; Tanguay, R.L.; Pappa, A.; Reimers, M.J.; Vasiliou, V. Molecular cloning, baculovirus expression, and tissue distribution of the zebrafish aldehyde dehydrogenase 2 (2005), Drug Metab. Dispos., 33, 649-656.
Organisms: Danio rerio, Homo sapiens
Protein: ALDH2 (P05091) [Homo sapiens]
Substrates and products: acetaldehyde + NAD+ + H2O -> acetate + NADH + H+ [Danio rerio, Homo sapiens]; propanal + NAD+ + H2O -> propionate + NADH [Danio rerio, Homo sapiens]
Activators (+): 2-mercaptoethanol (highest activity at 50 mM) [Danio rerio, Homo sapiens]
KM: 0.0024 mM for propanal (0.1 M sodium diphosphate pH 8.0, 1 mM NAD+, 50 mM 2-mercaptoethanol, 1 mM pyrazole, 30 min, 25°C) [Homo sapiens]; 0.0032 mM for acetaldehyde (0.1 M sodium diphosphate pH 8.0, 1 mM NAD+, 50 mM 2-mercaptoethanol, 1 mM pyrazole, 30 min, 25°C) [Homo sapiens]; 0.0061 mM for propanal (0.1 M sodium diphosphate pH 8.0, 1 mM NAD+, 50 mM 2-mercaptoethanol, 1 mM pyrazole, 30 min, 25°C) [Danio rerio]; 0.0115 mM for acetaldehyde (0.1 M sodium diphosphate pH 8.0, 1 mM NAD+, 50 mM 2-mercaptoethanol, 1 mM pyrazole, 30 min, 25°C) [Danio rerio]
Source tissue: brain (highly expressed) [Danio rerio]; eye (expressed) [Danio rerio]; heart (highly expressed) [Danio rerio]; liver (expressed) [Danio rerio]; skeletal muscle (highly expressed) [Danio rerio]; swim bladder (expressed) [Danio rerio]
Molecular weight: 56000 Da (SDS-PAGE) [Danio rerio, Homo sapiens]
Cloning: expression in Spodoptera frugiperda cells [Danio rerio, Homo sapiens]
Purification: 5'-AMP-Sepharose 4B affinity column, 95% purity [Danio rerio, Homo sapiens]
Names used: aldehyde dehydrogenase [Danio rerio, Homo sapiens]; ALDH2 [Danio rerio, Homo sapiens]

Quintanilla, M.E.; Tampier, L.; Valle-Prieto, A.; Sapag, A.; Israel, Y. Complex I regulates mutant mitochondrial aldehyde dehydrogenase activity and voluntary ethanol consumption in rats (2005), FASEB J., 19, 36-42.
Organisms: Rattus norvegicus
Protein: Aldh2 (P11884)
Natural substrates and products: acetaldehyde + NAD+ + H2O -> acetate + NADH + H+ (rats with an mutated allele for aldehyde dehydrogenase (ALDH2-2) show a low alcohol consumption phenotype. Homozygous ALDH2-2 rats derived from high-drinker F0 females showed a remarkly higher ethanol consumption than homozygous animals derived from low-drinker females. Mitochondria of F2 rats derived from high alcohol-consuming females were more active in oxidizing substrates that generate NADH for complex I)
Localisation: mitochondrion
Names used: aldehyde dehydrogenase; ALDH2

Rodriguez-Zavala, J.S.; Ortiz-Cruz, M.A.; Moreno-Sanchez, R. Characterization of an aldehyde dehydrogenase from Euglena gracilis (2006), J. Eukaryot. Microbiol., 53, 36-42.
Organisms: Euglena gracilis
Substrates and products: acetaldehyde + NAD+ + H2O -> acetate + NADH + H+; benzaldehyde + NAD+ + H2O -> benzoate + NADH + H+; propanal + NAD+ + H2O -> propionate + NADH
Cofactors: NAD+
Metals and ions: Mg2+
Inhibitors (-): Disulfiram; p-hydroxyacetophenone
KM: 0.0053 mM for propanal (100 mM Na2HPO4, pH 7.4, 100 mM NaCl, 1 mM NAD+, 25°C); 0.01 mM for acetaldehyde (100 mM Na2HPO4, pH 7.4, 100 mM NaCl, 1 mM NAD+, 25°C); 0.047 mM for NAD+ (100 mM Na2HPO4, pH 7.4, 100 mM NaCl, 1 mM NAD+, 25°C); 0.15 mM for benzaldehyde (100 mM Na2HPO4, pH 7.4, 100 mM NaCl, 1 mM NAD+, 25°C)
Localisation: mitochondrion
Subunits: tetramer (4 * 40000, gel-filtration)
Molecular weight: 40000 Da (SDS-PAGE); 160000 Da (gel-filtration)
pH optimum: 9.5
Thermal stability: 20-35 °C (full activity after 5 min); 40 °C (50% activity after 5 min); 50 °C (no activity after 5 min)
Purification: enzyme purified from the mitochondrial fraction by p-hydroxyacetophenone affinity chromatography
Names used: aldehyde dehydrogenase; ALDH

Kim, H.J.; Joo, W.A.; Cho, C.W.; Kim, C.W. Halophile aldehyde dehydrogenase from Halobacterium salinarum (2006), J. Proteome Res., 5, 192-195.
Organisms: Halobacterium salinarum
Substrates and products: glycolaldehyde + NAD+ + H2O -> glycolate + NADH (the aldehyde dehydrogenase is a halophilic enzyme with the highest activity at 1 M NaCl)
Cofactors: NAD+
Molecular weight: 53800 Da (two-dimensional gel-electrophoresis)
pI: 4.7 (two-dimensional gel-electrophoresis)
Cloning: expression in Escherichia coli BL21 (DE3) as GST fusion protein
Purification: glutathione Sepharose 4B affinity chromatography
Names used: aldehyde dehydrogenase; ALDH

Panoutsopoulos, G.I.; Beedham, C. Metabolism of isovanillin by aldehyde oxidase, xanthine oxidase, aldehyde dehydrogenase and liver slices (2005), Pharmacology, 73, 199-208.
Organisms: Cavia porcellus
Substrates and products: 3-hydroxy-4-methoxybenzaldehyde + NAD+ + H2O -> 3-hydroxy-4-methoxybenzoate + NADH + H+
Cofactors: NAD+
Inhibitors (-): Disulfiram (38% inhibition at 0.05 mM, 93% inhibition at 0.1 mM)
Localisation: mitochondrion
Source tissue: liver
Names used: aldehyde dehydrogenase

Yoon, M.; Madden, M.C.; Barton, H.A. Developmental expression of aldehyde dehydrogenase in rat: a comparison of liver and lung development (2006), Toxicol. Sci., 89, 386-398.
Organisms: Rattus norvegicus
Substrates and products: benzaldehyde + NAD+ + H2O -> benzoate + NADH + H+; hexanal + NAD+ + H2O -> hexanoate + NADH + H+; propanal + NAD+ + H2O -> propionate + NADH
Cofactors: NAD+
Localisation: cytosol (expression of ALDH1 decreased during development); cytosol (expression of p-ALDH2 increased during development); microsome (expression of ALDH3A2 increased during development); microsome (low expression of ALDH3A2 at the beginning development and high and constant expression during development); mitochondrion (expression of ALDH2 increased during development); mitochondrion (highest expression of ALDH2 at the beginning and the end of development)
Source tissue: liver; lung; lung (highest expression of ALDH3A1 late in development)
Names used: aldehyde dehydrogenase; ALDH1; ALDH2; ALDH3A1; ALDH3A2; p-ALDH2

McLeish, M.J.; Kneen, M.M.; Gopalakrishna, K.N.; Koo, C.W.; Babbitt, P.C.; Gerlt, J.A.; Kenyon, G.L. Identification and characterization of a mandelamide hydrolase and an NAD(P)+dependent benzaldehyde dehydrogenase from Pseudomonas putida ATCC 12633 (2003), J. Bacteriol., 185, 2451-2456.
Organisms: Pseudomonas putida
Protein: strain ATCC 12633
Substrates and products: benzaldehyde + NAD(P)+ + H2O -> benzoate + NAD(P)H + H+; the enzyme is only marginally active with acetaldehyde, while longer-chain aliphatic aldehydes are poor substrates
Cofactors: NAD+ (dependent, the enzyme exhibits greater affinity for NAD+ than NADP+); NADP+ (dependent, the enzyme exhibits greater affinity for NAD+ than NADP+)
KM: 0.0399 mM for benzaldehyde (at 25°C and pH 8.5, with NADP+ as the electron acceptor); 0.0634 mM for benzaldehyde (at 25°C and pH 8.5, with NAD+ as the electron acceptor)
kcat: 0.0425 s-1 for benzaldehyde (at 25°C and pH 8.5, with NADP+ as the electron acceptor); 0.137 s-1 for benzaldehyde (at 25°C and pH 8.5, with NAD+ as the electron acceptor)
Molecular weight: 47430 Da (electrospray mass spectrometry); 47430 Da (deduced from amino acid sequence)
Cloning: expressed in Escherichia coli coli strain BL21(DE3)pLysS
Purification: Sephacryl S-200 gel filtration, DEAE-Sepharose anion-exchange column chromatography, and Affi-Gel blue column chromatography
Names used: BADH

Glatt, H.; Rost, K.; Frank, H.; Seidel, A.; Kollock, R. Detoxification of promutagenic aldehydes derived from methylpyrenes by human aldehyde dehydrogenases ALDH2 and ALDH3A1 (2008), Arch. Biochem. Biophys., 477, 196-205.
Organisms: Homo sapiens
Protein: ALDH2 (P05091)
Substrates and products: 1-formyl-6-methylpyrene + NAD+ -> 6-methylpyrene 1-carboxylate + NADH + H+; 1-formyl-6-methylpyrene + NAD+ + H2O -> 6-methylpyrene-1-carboxylic acid + NADH + H+; 1-formyl-8-methylpyrene + NAD+ + H2O -> 8-methylpyrene-1-carboxylic acid + NADH + H+; 1-formyl-8-methylpyrene + NADP+ -> 8-methylpyrene 1-carboxylate + NADPH + H+; 1-formylpyrene + NAD+ -> pyrene 1-carboxylate + NADH + H+; 1-formylpyrene + NAD+ + H2O -> pyrene-1-carboxylic acid + NADH + H+; 2-formylpyrene + NAD+ -> pyrene 2-carboxylate + NADH + H+; 2-formylpyrene + NAD+ + H2O -> pyrene-2-carboxylic acid + NADH + H+; 4-formylpyrene + NAD+ -> pyrene 4-carboxylate + NADH + H+; 4-formylpyrene + NAD+ + H2O -> pyrene-4-carboxylic acid + NADH + H+; acetaldehyde + NAD+ + H2O -> acetate + NADH + H+; benzaldehyde + NAD+ + H2O -> benzoate + NADH + H+; formaldehyde + NAD+ -> formate + NADH + H+; formaldehyde + NAD+ + H2O -> formate + NADH + H+; no activity with formaldehyde; propionaldehyde + NAD+ -> propionate + NADH + H+; propionaldehyde + NAD+ + H2O -> propionate + NADH + H+
Cofactors: NAD+
KM: 0.000027 mM for 1-formyl-8-methylpyrene (ALDH2, at pH 7.5 and 37°C); 0.00004 mM for 4-formylpyrene (ALDH2, at pH 7.5 and 37°C); 0.00015 mM for 1-formyl-6-methylpyrene (ALDH2, at pH 7.5 and 37°C); 0.00038 mM for 2-formylpyrene (ALDH2, at pH 7.5 and 37°C); 0.00048 mM for acetaldehyde (ALDH2, at pH 7.5 and 37°C); 0.00078 mM for 4-formylpyrene (in 0.1 M sodium diphosphate buffer (pH 8.5), at ambient temperature); 0.0009 mM for 1-formylpyrene (ALDH2, at pH 7.5 and 37°C); 0.0016 mM for 1-formyl-6-methylpyrene (in 0.1 M sodium diphosphate buffer (pH 8.5), at ambient temperature); 0.004 mM for 1-formylpyrene (in 0.1 M sodium diphosphate buffer (pH 8.5), at ambient temperature); 0.004 mM for 1-formyl-8-methylpyrene (in 0.1 M sodium diphosphate buffer (pH 8.5), at ambient temperature); 0.011 mM for 2-formylpyrene (in 0.1 M sodium diphosphate buffer (pH 8.5), at ambient temperature); 0.23 mM for benzaldehyde (in 0.1 M sodium diphosphate buffer (pH 8.5), at ambient temperature); 0.42 mM for formaldehyde (ALDH2, at pH 7.5 and 37°C); 12 mM for propionaldehyde (in 0.1 M sodium diphosphate buffer (pH 8.5), at ambient temperature); 80 mM for acetaldehyde (in 0.1 M sodium diphosphate buffer (pH 8.5), at ambient temperature)
Localisation: mitochondrion
Source tissue: buccal mucosa; kidney; liver
Molecular weight: 50390 Da (calculated from sequence of cDNA); 54000 Da (SDS-PAGE)
pH optimum: 8.5; 9.5
pH stability: 7.4 (the activity at a physiological pH value of 7.4 is nearly 50% of the activity observed at the optimal pH value); 7.4 (the activity at a physiological pH value (7.4) is nearly 40% of the activity observed at the optimal pH value)
Cloning: expressed in Escherichia coli BL21 (DE3) cells; expressed in Escherichia coli XL-1 cells
Purification: DEAE MacroPrep column chromatography
Names used: ALDH2; ALDH3A1

Jelski, W.; Zalewski, B.; Szmitkowski, M. The activity of class I, II, III, and IV alcohol dehydrogenase (ADH) isoenzymes and aldehyde dehydrogenase (ALDH) in liver cancer (2008), Digest. Dis. Sci., 53, 2550-2555.
Organisms: Homo sapiens
Substrates and products: 6-methoxy-2-naphthaldehyde + NAD+ + H2O -> 6-methoxy-2-naphthoate + NADH + H+ (activity assay)
Cofactors: NAD+
Specific activity: 0.000119 µmol/min/mg (total group, n = 44, healthy tissue, mean); 0.00012 µmol/min/mg (non-drinkers, n = 25, healthy tissue, mean); 0.000123 µmol/min/mg (drinkers, n = 19, healthy tissue, mean); 0.000123 µmol/min/mg (non-drinkers, n = 25, healthy tissue, median); 0.000125 µmol/min/mg (total group, n = 44, healthy tissue, median); 0.000128 µmol/min/mg (drinkers, n = 19, healthy tissue, median); 0.000179 µmol/min/mg (metastatic tumor, mean); 0.000185 µmol/min/mg (primary tumor, mean); 0.000186 µmol/min/mg (metastatic tumor, median); 0.000188 µmol/min/mg (non-drinkers, n = 25, cancer tissue, mean); 0.00019 µmol/min/mg (non-drinkers, n = 25, cancer tissue, median); 0.00019 µmol/min/mg (total group, n = 44, cancer tissue, mean); 0.000192 µmol/min/mg (primary tumor, median); 0.000193 µmol/min/mg (total group, n = 44, cancer tissue, median); 0.000194 µmol/min/mg (drinkers, n = 19, cancer tissue, mean); 0.000198 µmol/min/mg (drinkers, n = 19, cancer tissue, median)
Source tissue: hepatocyte; liver cancer cell
pH optimum: 8.5 (activity assay)
Application: medicine (ALDH activties are significantly higher in liver cancer cells than in normal tissue and might, therefore, be a factor of metabolic changes in low-maturity cancer cells)
Names used: aldehyde dehydrogenase; ALDH

Quash, G.; Fournet, G.; Courvoisier, C.; Martinez, R.M.; Chantepie, J.; Paret, M.J.; Pharaboz, J.; Joly-Pharaboz, M.O.; Gore, J.; Andre, J.; Reichert, U. Aldehyde dehydrogenase inhibitors: alpha,beta-acetylenic N-substituted aminothiolesters are reversible growth inhibitors of normal epithelial but irreversible apoptogens for cancer epithelial cells from human prostate in culture (2008), Eur. J. Med. Chem., 43, 906-916.
Organisms: Homo sapiens
Substrates and products: acetaldehyde + NAD+ + H2O -> acetate + NADH + H+
Cofactors: NAD+
Inhibitors (-): dimethyl ampal thiolester (78% inhibition of isozyme ALDH1 at 0.0075 mM); methyl ampal thiolester (32% inhibition of isozyme ALDH1 at 0.0075 mM)
Source tissue: DU-145 cell; endothelial cell; HPENC cell; prostate cancer cell; prostate gland
Names used: ALDH1 (isozyme)

Jelski, W.; Chrostek, L.; Szmitkowski, M. The activity of class I, II, III, and IV of alcohol dehydrogenase isoenzymes and aldehyde dehydrogenase in pancreatic cancer (2007), Pancreas, 35, 142-146.
Organisms: Homo sapiens
Substrates and products: 6-methoxy-2-naphthaldehyde + NAD+ + H2O -> 6-methoxy-2-naphthoate + NADH + H+
Cofactors: NAD+
Source tissue: pancreas; pancreatic cancer cell
Names used: ALDH

Marchitti, S.A.; Deitrich, R.A.; Vasiliou, V. Neurotoxicity and metabolism of the catecholamine-derived 3,4-dihydroxyphenylacetaldehyde and 3,4-dihydroxyphenylglycolaldehyde: the role of aldehyde dehydrogenase (2007), Pharmacol. Rev., 59, 125-150.
Organisms: Homo sapiens
Protein: ALDH2 (P05091), ALDH1B1 (P30837), ALDH8A1 (Q9H2A2)
Substrates and products: 3,4-dihydroxyphenylacetaldehyde + NAD+ + H2O -> 3,4-dihydroxyphenylacetate + NADH + H+; 3,4-dihydroxyphenylglycolaldehyde + NAD+ + H2O -> 3,4-dihydroxyphenylglycolate + NADH + H+; acetaldehyde + NAD+ + H2O -> acetate + NADH + H+; acetaldehyde + NAD+ + H2O -> acetate + NADH + H+ (preferred substrate of isozyme ALDH2); retinal + NAD+ + H2O -> retinoic acid + NADH + H+
Cofactors: NAD+ (required)
Inhibitors (-): Disulfiram (0.01 mM; 0.01 mM; 0.01 mM; 0.01 mM)
KM: 0.0004 mM for 3,4-dihydroxyphenylacetaldehyde (isozyme ALDH1A1 from liver); 0.001 mM for 3,4-dihydroxyphenylacetaldehyde (isozyme ALDH2 from liver); 0.0042 mM for 3,4-dihydroxyphenylacetaldehyde (isozyme ALDH1A1 from brain)
Localisation: cytosol; mitochondrion
Source tissue: brain; liver
Names used: ALDH1A1; Aldh1b1; ALDH2; Aldh8a1

Alnouti, Y.; Klaassen, C.D. Tissue distribution, ontogeny, and regulation of aldehyde dehydrogenase (Aldh) enzymes mRNA by prototypical microsomal enzyme inducers in mice (2008), Toxicol. Sci., 101, 51-64.
Organisms: Mus musculus
Protein: Aldh1a7 (O35945), Aldh2 (P47738), Aldh3a2 (P47740), Aldh8a1 (Q8BH00), Aldh1b1 (Q9CZS1)
Substrates and products: acetaldehyde + NAD+ + H2O -> acetate + NADH + H+
Cofactors: NAD+
Localisation: cytosol; mitochondrion
Source tissue: brain; duodenum; embryo; heart; ileum; jejunum; kidney; liver; liver (isozyme Aldh8a1 mRNA expression is highest in liver); liver (isozyme Aldh2 mRNA expression is highest in liver); lung; lung (isozyme Aldh1a1 mRNA expression is highest in lung); ovary; ovary (isozyme Aldh1a1 mRNA expression is highest in ovary); placenta; small intestine; small intestine (isozyme Aldh1b1 mRNA expression is highest in small intestine); stomach; testis; uterus
Names used: ALDH1A1 (isozyme); Aldh1a7 (isozyme); Aldh1b1 (isozyme); ALDH2 (isozyme); ALDH3A2 (isozyme); Aldh8a1 (isozyme)

Jo, J.E.; Mohan Raj, S.; Rathnasingh, C.; Selvakumar, E.; Jung, W.C.; Park, S. Cloning, expression, and characterization of an aldehyde dehydrogenase from Escherichia coli K-12 that utilizes 3-hydroxypropionaldehyde as a substrate (2008), Appl. Microbiol. Biotechnol., 81, 51-60.
Organisms: Escherichia coli
Substrates and products: 2-furaldehyde + NAD+ + H2O -> 2-furanoic acid + NADH + H+; 3-hydroxypropanoate + NADH + 2 H+ <=> 3-hydroxypropionaldehyde + NAD+ + H2O; 3-hydroxypropionaldehyde + NAD+ + H2O <=> 3-hydroxypropanoate + NADH + 2 H+; acetaldehyde + NAD+ + H2O -> acetate + NADH + H+; benzaldehyde + NADP+ + H2O -> benzoate + NADPH + H+; butyraldehyde + NAD+ + H2O -> butanoic acid + NADH + H+; isovaleraldehyde + NAD+ + H2O -> isovalerate + NADH + H+; no activity towards 3-hydroxypropionic acid in the presence of NADPH and formaldehyde; propionaldehyde + NAD+ + H2O -> propanoic acid + NADH + H+; valeraldehyde + NAD+ + H2O -> valerate + NADH + H+
Cofactors: NAD+ (prefers NAD+ over NADP+); NADP+ (prefers NAD+ over NADP+, in case of 3-hydroxypropionaldehyde, the activity is decreased by 73% when NAD+ is replaced with NADP+)
Activators (+): 2-mercaptoethanol (27% increased activity at 1 mM); dithiothreitol (75% increased activity at 1 mM)
Inhibitors (-): Ag+ (complete inhibition at 1 mM); Co2+ (50.3% residual activity at 1 mM); Cu2+ (2.9% residual activity at 1 mM); EDTA (85.3% residual activity at 1 mM); Fe2+ (57.5% residual activity at 1 mM); Hg2+ (complete inhibition at 1 mM); K+ (95.3% residual activity at 1 mM); Li+ (2.8% residual activity at 1 mM); Mg2+ (80.6% residual activity at 1 mM); Mn2+ (84.8% residual activity at 1 mM); Na+ (83.6% residual activity at 1 mM); NH3 (79.8% residual activity at 1 mM); Ni2+ (72.4% residual activity at 1 mM); Semicarbazide hydrochloride (86.7% residual activity at 1 mM); Sodium bisulfite (1.8% residual activity at 1 mM); Zn2+ (7% residual activity at 1 mM)
KM: 0.12 mM for 3-hydroxypropionic acid (with NADH as cofactor, in 50 mM potassium phosphate buffer (pH 8.0), at 37°C); 0.24 mM for Valeraldehyde (with NAD+ as cofactor, in 50 mM potassium phosphate buffer (pH 8.0), at 37°C); 0.29 mM for 3-hydroxypropionaldehyde (with NADP+ as cofactor, in 50 mM potassium phosphate buffer (pH 8.0), at 37°C); 0.49 mM for 3-hydroxypropionaldehyde (with NAD+ as cofactor, in 50 mM potassium phosphate buffer (pH 8.0), at 37°C); 0.68 mM for Isovaleraldehyde (with NAD+ as cofactor, in 50 mM potassium phosphate buffer (pH 8.0), at 37°C); 0.97 mM for Butyraldehyde (with NAD+ as cofactor, in 50 mM potassium phosphate buffer (pH 8.0), at 37°C); 1 mM for acetaldehyde (with NAD+ as cofactor, in 50 mM potassium phosphate buffer (pH 8.0), at 37°C); 1.21 mM for propionaldehyde (with NAD+ as cofactor, in 50 mM potassium phosphate buffer (pH 8.0), at 37°C); 5.37 mM for benzaldehyde (with NADP+ as cofactor, in 50 mM potassium phosphate buffer (pH 8.0), at 37°C)
kcat: 0.26 s-1 for 3-hydroxypropionic acid (with NADH as cofactor, in 50 mM potassium phosphate buffer (pH 8.0), at 37°C); 4.91 s-1 for 3-hydroxypropionaldehyde (with NADP+ as cofactor, in 50 mM potassium phosphate buffer (pH 8.0), at 37°C); 11.03 s-1 for acetaldehyde (with NAD+ as cofactor, in 50 mM potassium phosphate buffer (pH 8.0), at 37°C); 17.37 s-1 for benzaldehyde (with NADP+ as cofactor, in 50 mM potassium phosphate buffer (pH 8.0), at 37°C); 24.35 s-1 for propionaldehyde (with NAD+ as cofactor, in 50 mM potassium phosphate buffer (pH 8.0), at 37°C); 26.24 s-1 for Valeraldehyde (with NAD+ as cofactor, in 50 mM potassium phosphate buffer (pH 8.0), at 37°C); 26.95 s-1 for Butyraldehyde (with NAD+ as cofactor, in 50 mM potassium phosphate buffer (pH 8.0), at 37°C); 27.31 s-1 for Isovaleraldehyde (with NAD+ as cofactor, in 50 mM potassium phosphate buffer (pH 8.0), at 37°C); 28.54 s-1 for 3-hydroxypropionaldehyde (with NAD+ as cofactor, in 50 mM potassium phosphate buffer (pH 8.0), at 37°C)
Specific activity: 1.42 µmol/min/mg (crude extract, using 3-hydroxypropionaldehyde as a substrate, with NAD+ as a cofactor, at pH 8.0 and 37°C); 38.1 µmol/min/mg (after 26.8fold purification, using 3-hydroxypropionaldehyde as a substrate, with NAD+ as a cofactor, at pH 8.0 and 37°C)
Molecular weight: 53000 Da (recombinant enzyme, SDS-PAGE)
pH optimum: 8
pH range: 4-10
Temperature optimum: 37 °C (at pH 7)
pH stability: 6-8 (increasing or decreasing one pH unit from the optimal (pH 8.0) attenuates more than 70% of activity, pH 6.0 only 6% of the activity remains, pH values below 5.0 completely abolish activity)
Thermal stability: 20-50 °C (AldH appears to be stable between 20°C and 50 C but becomes very unstable at or above 50°C)
Cloning: expressed in Escherichia coli BL21 (DE3) cells
Purification: Ni-NTA-HP resin column chromatography
Names used: ALDH

Wymore, T.; Deerfield, D.W.; Hempel, J. Mechanistic implications of the cysteine-nicotinamide adduct in aldehyde dehydrogenase based on quantum mechanical/molecular mechanical simulations (2007), Biochemistry, 46, 9495-9506.
Organisms: Homo sapiens
Protein: ALDH2 (P05091)
Substrates and products: benzaldehyde + NAD+ + H2O -> benzoate + NADH + H+
Cofactors: NAD+
Localisation: mitochondrion
Subunits: tetramer (x-ray crystallography)
Names used: ALDH2

Brodeur, H.; Parisotto, M.; Chagnon, S.; Mader, S.; Bhat, P.V. Isomer-specific retinoic acid biosynthesis in HeLa cells expressing recombinant class I aldehyde dehydrogenases (2007), Biochim. Biophys. Acta, 1770, 1548-1556.
Organisms: Homo sapiens
Substrates and products: 9-cis retinal + NAD+ + H2O -> 9-cis retinoic acid + NADH; all-trans retinal + NAD+ + H2O -> all-trans retinoic acid + NADH
Cofactors: NAD+
Source tissue: retina
Cloning: expressed in HeLa, Hep-G2 and JTC-12 cells
Names used: ALDH1; class 1 aldehyde dehydrogenase; RalDH1; retinal dehydrogenase type I

Visus, C.; Ito, D.; Amoscato, A.; Maciejewska-Franczak, M.; Abdelsalem, A.; Dhir, R.; Shin, D.M.; Donnenberg, V.S.; Whiteside, T.L.; DeLeo, A.B. Identification of human aldehyde dehydrogenase 1 family member A1 as a novel CD8+ T-cell-defined tumor antigen in squamous cell carcinoma of the head and neck (2007), Cancer Res., 67, 10538-10545.
Organisms: Homo sapiens
Substrates and products: acetaldehyde + NAD+ + H2O -> acetate + NADH + H+
Cofactors: NAD+
Source tissue: keratinocyte; mucosa; squamous cell carcinoma cell
Molecular weight: 55000 Da (SDS-PAGE)
Cloning: expressed in PCI-13 and SCCHN cell lines
Names used: ALDH1A1

Brichac, J.; Ho, K.K.; Honzatko, A.; Wang, R.; Lu, X.; Weiner, H.; Picklo, M.J. Enantioselective oxidation of trans-4-hydroxy-2-nonenal is aldehyde dehydrogenase isozyme and Mg2+ dependent (2007), Chem. Res. Toxicol., 20, 887-895.
Organisms: Rattus norvegicus
Protein: Aldh2 (P11884), Aldh5a1 (P51650)
Substrates and products: (R)-trans-4-hydroxy-2-nonenal + NAD+ + H2O -> (2E,4R)-4-hydroxynon-2-enoic acid + NADH + H+; (R)-trans-4-hydroxy-2-nonenal + NAD+ + H2O -> (2E,4R)-4-hydroxynon-2-enoic acid + NADH + H+ (ALDH5A enantioselectively oxidizes (R)-trans-4-hydroxy-2-nonenal); (S)-trans-4-hydroxy-2-nonenal + NAD+ + H2O -> (2E,4S)-4-hydroxynon-2-enoic acid + NADH + H+; acetaldehyde + NAD+ + H2O -> acetate + NADH + H+
Cofactors: NAD+
Metals and ions: Mg2+ (Mg2+ ions stimulate the enantioselective oxidation of (R)-trans-4-hydroxy-2-nonenal by ALDH2 while suppressing (S)-trans-4-hydroxy-2-nonenal oxidation)
Inhibitors (-): Mg2+ (Mg2+ ions suppresses (R)-trans-4-hydroxy-2-nonenal oxidation by ALDH5A to a greater extent than that of (S)-trans-4-hydroxy-2-nonenal)
KM: 0.0004 mM for acetaldehyde (ALDH2, in 40 mM sodium phosphate buffer (pH 7.4), at 37°C); 0.0007 mM for (S)-trans-4-hydroxy-2-nonenal (ALDH2, in 40 mM sodium phosphate buffer (pH 7.4), at 37°C); 0.001 mM for (R)-trans-4-hydroxy-2-nonenal (ALDH2, in 40 mM sodium phosphate buffer (pH 7.4), at 37°C); 5.8 mM for acetaldehyde (ALDH5A, in 40 mM sodium phosphate buffer (pH 7.4), at 37°C)
kcat: 0.039 s-1 for (R)-trans-4-hydroxy-2-nonenal (ALDH2, in 40 mM sodium phosphate buffer (pH 7.4), at 37°C); 0.04 s-1 for (S)-trans-4-hydroxy-2-nonenal (ALDH2, in 40 mM sodium phosphate buffer (pH 7.4), at 37°C); 0.26 s-1 for acetaldehyde (ALDH2, in 40 mM sodium phosphate buffer (pH 7.4), at 37°C); 3.5 s-1 for acetaldehyde (ALDH5A, in 40 mM sodium phosphate buffer (pH 7.4), at 37°C)
Localisation: mitochondrion
Source tissue: brain
Subunits: homotetramer (4 * 56500, MALDI-TOF mass spectrometry)
Molecular weight: 56500 Da (4 * 56500, MALDI-TOF mass spectrometry); 226000 Da (MALDI-TOF mass spectrometry)
Cloning: expressed in Escherichia coli Rosetta 2 (DE3) cells
Names used: ALDH2; ALDH5A

Jelski, W.; Szmitkowski, M. Alcohol dehydrogenase (ADH) and aldehyde dehydrogenase (ALDH) in the cancer diseases (2008), Clin. Chim. Acta, 395, 1-5.
Organisms: Homo sapiens
Substrates and products: 9-cis-retinal + NAD+ + H2O -> 9-cis-retinoic acid + NADH + H+; acetaldehyde + NAD+ + H2O -> acetate + NADH + H+; aldophosphamide + NAD+ + H2O -> ? + NADH + H+; all-trans-retinal + NAD+ + H2O -> all-trans-retinoic acid + NADH + H+
Cofactors: NAD+
Localisation: cytosol (ALDH I); mitochondrion (ALDH II)
Source tissue: brain; colorectum (increased activity in colorectal cancer cells); liver (increased activity in hepatic cancer cells); stomach
Subunits: homotetramer (4 * 54000, SDS-PAGE)
Molecular weight: 54000 Da (4 * 54000, SDS-PAGE); 216000 Da (SDS-PAGE)
Names used: ALDH I; ALDH II

Gentry, T.; Foster, S.; Winstead, L.; Deibert, E.; Fiordalisi, M.; Balber, A. Simultaneous isolation of human BM hematopoietic, endothelial and mesenchymal progenitor cells by flow sorting based on aldehyde dehydrogenase activity: implications for cell therapy (2007), Cytotherapy, 9, 259-274.
Organisms: Homo sapiens
Substrates and products: acetaldehyde + NAD+ + H2O -> acetate + NADH + H+
Cofactors: NAD+
Inhibitors (-): 4-diethylaminobenzaldehyde
Source tissue: bone marrow; endothelial progenitor cell; marrow cell; mesenchymal stem cell
Names used: ALDH

Pearce, D.J.; Bonnet, D. The combined use of Hoechst efflux ability and aldehyde dehydrogenase activity to identify murine and human hematopoietic stem cells (2007), Exp. Hematol., 35, 1437-1446.
Organisms: Homo sapiens, Mus musculus
Cofactors: NAD+ [Mus musculus, Homo sapiens]
Source tissue: bone marrow [Mus musculus]; hematopoietic stem cell [Homo sapiens]; umbilical cord blood cell [Homo sapiens]
Names used: ALDH [Mus musculus, Homo sapiens]

Westerlund, M.; Belin, A.C.; Felder, M.R.; Olson, L.; Galter, D. High and complementary expression patterns of alcohol and aldehyde dehydrogenases in the gastrointestinal tract: implications for Parkinsons disease (2007), FEBS J., 274, 1212-1223.
Organisms: Mus musculus, Rattus norvegicus
Substrates and products: acetaldehyde + NAD+ + H2O -> acetate + NADH + H+ [Mus musculus, Rattus norvegicus]
Cofactors: NAD+ [Mus musculus, Rattus norvegicus]
Source tissue: colon [Mus musculus]; duodenum [Mus musculus, Rattus norvegicus]; esophagus [Mus musculus, Rattus norvegicus]; gastrointestinal tract [Mus musculus, Rattus norvegicus]; jejunum [Mus musculus, Rattus norvegicus]; stomach [Mus musculus, Rattus norvegicus]; tongue [Rattus norvegicus]
Names used: ALDH1 [Mus musculus, Rattus norvegicus]; class I ALDH [Mus musculus, Rattus norvegicus]

Moon, K.H.; Abdelmegeed, M.A.; Song, B.J. Inactivation of cytosolic aldehyde dehydrogenase via S-nitrosylation in ethanol-exposed rat liver (2007), FEBS Lett., 581, 3967-3972.
Organisms: Rattus norvegicus
Substrates and products: acetaldehyde + NAD+ + H2O -> acetate + NADH + H+; propionaldehyde + NAD+ + H2O -> propionate + NADH + H+
Cofactors: NAD+
Inhibitors (-): ethanol (chronic or binge ethanol-exposure significantly decreases ALDH1 activity via S-nitrosylation, activity is restored by addition of dithiothreitol, ALDH1 activity (using 0.015 mM propionaldehyde as a substrate) is significantly inhibited (by 61%) in chronically ethanol-fed rats)
Localisation: cytosol
Source tissue: liver
Molecular weight: 55000 Da (SDS-PAGE)
Names used: ALDH1

Christ, O.; Lucke, K.; Imren, S.; Leung, K.; Hamilton, M.; Eaves, A.; Smith, C.; Eaves, C. Improved purification of hematopoietic stem cells based on their elevated aldehyde dehydrogenase activity (2007), Haematologica, 92, 1165-1172.
Organisms: Homo sapiens
Substrates and products: acetaldehyde + NAD+ + H2O -> acetate + NADH + H+
Cofactors: NAD+
Source tissue: hematopoietic stem cell; umbilical cord blood cell
Names used: ALDH

Hui, P.; Nakayama, T.; Morita, A.; Sato, N.; Hishiki, M.; Saito, K.; Yoshikawa, Y.; Tamura, M.; Sato, I.; Takahashi, T.; Soma, M.; Izumi, Y.; Ozawa, Y.; Cheng, Z. Common single nucleotide polymorphisms in Japanese patients with essential hypertension: aldehyde dehydrogenase 2 gene as a risk factor independent of alcohol consumption (2007), Hypertens. Res., 30, 585-592.
Organisms: Homo sapiens
Variants: K487E (there is a significant association between essential hypertension and the ALDH2 mutation K487E)
Application: medicine (the ALDH2 genotype is associated with essential hypertension)
Names used: aldehyde dehydrogenase 2; ALDH2

Badawy, A.A.; Morgan, C.J. Tryptophan metabolites as potent inhibitors of aldehyde dehydrogenase activity and potential alcoholism-aversion therapeutic agents (2007), Int. Congr. Ser., 1304, 344-351.
Organisms: Rattus norvegicus, Saccharomyces cerevisiae
Substrates and products: acetaldehyde + NAD+ + H2O -> acetate + NADH + H+ [Rattus norvegicus, Saccharomyces cerevisiae]
Cofactors: NAD+ [Rattus norvegicus, Saccharomyces cerevisiae]
Inhibitors (-): 3-hydroxyanthranilic acid (46% inhibition at 0.002 mM) [Rattus norvegicus]; 3-hydroxykynurenine (55% inhibition at 0.002 mM) [Rattus norvegicus]; 5-hydroxytryptophan (23% inhibition at 0.1 mM) [Saccharomyces cerevisiae]; Disulfiram (42% inhibition at 0.002 mM) [Rattus norvegicus]; Disulfiram (72% inhibition at 0.002 mM) [Saccharomyces cerevisiae]; harman (18% inhibition at 0.1 mM) [Saccharomyces cerevisiae]; indol-3-ylpyruvic acid (30% inhibition at 0.002 mM) [Rattus norvegicus]; indol-3-ylpyruvic acid (55% inhibition at 0.002 mM) [Saccharomyces cerevisiae]; Kynurenic acid (40% inhibition at 0.002 mM) [Rattus norvegicus]; kynurenine (24% inhibition at 0.1 mM) [Saccharomyces cerevisiae]; norharman (23% inhibition at 0.1 mM) [Saccharomyces cerevisiae]; xanthurenic acid (56% inhibition at 0.1 mM) [Saccharomyces cerevisiae]
Localisation: mitochondrion [Rattus norvegicus, Saccharomyces cerevisiae]
Source tissue: liver [Rattus norvegicus]
Names used: ALDH [Rattus norvegicus, Saccharomyces cerevisiae]